A drug

[Properties]
- Formula: C16H13O3. Na
- Exact mass: 276.0762
- Mol weight: 276.26

[Efficacy]
- Analgesic, Anti-inflammatory, Antipyretic, COX inhibitor

[Targets]
- PTGS1 (COX1)
- PTGS2 (COX2)

[Pathways of the targets]
- Arachidonic acid metabolism (hsa00590)

[Interactions]
- Transporter inhibition: SLC22A7

[Class]
- Anti-inflammatory
- DG01504  Nonsteroidal anti-inflammatory drug (NSAID)
- DG01908  Anti-inflammatory drug, propionic acid derivative
- Transporter inhibitor
- DG02883  SLC22A7 inhibitor

The drug described above: Ketoprofen sodium
KEGG drug D08103
Also called: Orudis (TN)

[Classification]
- Anatomical Therapeutic Chemical (ATC) classification > M MUSCULO-SKELETAL SYSTEM > M01 ANTIINFLAMMATORY AND ANTIRHEUMATIC PRODUCTS > M01A ANTIINFLAMMATORY AND ANTIRHEUMATIC PRODUCTS, NON-STEROIDS > M01AE Propionic acid derivatives > M01AE03 Ketoprofen
- Anatomical Therapeutic Chemical (ATC) classification > M MUSCULO-SKELETAL SYSTEM > M02 TOPICAL PRODUCTS FOR JOINT AND MUSCULAR PAIN > M02A TOPICAL PRODUCTS FOR JOINT AND MUSCULAR PAIN > M02AA Antiinflammatory preparations, non-steroids for topical use > M02AA10 Ketoprofen
- Drug groups > Anti-inflammatory > DG01504  Nonsteroidal anti-inflammatory drug (NSAID) > DG01908  Anti-inflammatory drug, propionic acid derivative > DG00753  Ketoprofen
- Drug groups > Transporter inhibitor > DG02883  SLC22A7 inhibitor > DG00753  Ketoprofen
- Target-based classification of drugs > Enzymes > Oxidoreductases (EC1) > Prostaglandin synthase > PTGS1 (COX1)
- Target-based classification of drugs > Enzymes > Oxidoreductases (EC1) > Prostaglandin synthase > PTGS2 (COX2)
- Drug metabolizing enzymes and transporters [br08309.html] > Drug transporters

[Comment]
- Propionic acid derivative
- ATC code: M01AE03 M02AA10
- Chemical structure group: DG00753
- Product (DG00753): D00132<JP/US>

[Cross-references]
- CAS: 57495-14-4
- PubChem: 96024793
- LigandBox: D08103
- J-GLOBAL: J149.250K
